Reaction: NAD+ + 11beta-Hydroxyandrost-4-ene-3,17-dione <-> NADH + H+ + Adrenosterone (SABIO-RK)